One subsystem of Curated model of A. baumannii AB0057 (BioModels MODEL2406250011), a genome-scale metabolic model of Acinetobacter baumannii AB0057: 10 reactions and 11 genes.

- Acetyl-CoA + Butanoyl-CoA <=> 3-Oxohexanoyl-CoA + Coenzyme A in the cytoplasm. Acetyl-CoA C-acyltransferase (butanoyl-CoA) (r) (EC 2.3.1.16, 2.3.1.9), encoded by g.1744.peg.2850 or g.1744.peg.1802 or g.1744.peg.2707 or g.1744.peg.3389 or g.1744.peg.1806 or g.1744.peg.462 or g.1744.peg.1495 or g.1744.peg.3389 or g.1744.peg.1802 or g.1744.peg.2707 or g.1744.peg.1159 or g.1744.peg.2850.
- Acetyl-CoA + Hexanoyl-CoA (n-C6:0CoA) <=> 3-Oxooctanoyl-CoA + Coenzyme A in the cytoplasm. Acetyl-CoA C-acyltransferase (hexanoyl-CoA) (r) (EC 2.3.1.16, 2.3.1.9), encoded by g.1744.peg.3389 or g.1744.peg.1806 or g.1744.peg.2850 or g.1744.peg.2707 or g.1744.peg.1802.
- Acetyl-CoA + Octanoyl-CoA (n-C8:0CoA) <=> 3-Oxodecanoyl-CoA + Coenzyme A in the cytoplasm. Acetyl-CoA C-acyltransferase (octanoyl-CoA) (r) (EC 2.3.1.16, 2.3.1.9), encoded by g.1744.peg.3389 or g.1744.peg.1806 or g.1744.peg.2850 or g.1744.peg.1802 or g.1744.peg.2707.
- Acetyl-CoA + Decanoyl-CoA (n-C10:0CoA) <=> 3-Oxododecanoyl-CoA + Coenzyme A in the cytoplasm. Acetyl-CoA C-acyltransferase (decanoyl-CoA) (r) (EC 2.3.1.16, 2.3.1.9), encoded by g.1744.peg.1806 or g.1744.peg.3389 or g.1744.peg.1802 or g.1744.peg.2707 or g.1744.peg.2850.
- Acetyl-CoA + Dodecanoyl-CoA (n-C12:0CoA) <=> 3-Oxotetradecanoyl-CoA + Coenzyme A in the cytoplasm. Acetyl-CoA C-acyltransferase (dodecanoyl-CoA) (r) (EC 2.3.1.16, 2.3.1.9), encoded by g.1744.peg.2850 or g.1744.peg.2707 or g.1744.peg.1802 or g.1744.peg.3389 or g.1744.peg.1806.
- Acetyl-CoA + Tetradecanoyl-CoA (n-C14:0CoA) <=> 3-oxopalmitoyl-CoA(4-) + Coenzyme A in the cytoplasm. Acetyl-CoA C-acyltransferase (tetradecanoyl-CoA) (r) (EC 2.3.1.16, 2.3.1.155, 2.3.1.9), encoded by g.1744.peg.3389 or g.1744.peg.1806 or g.1744.peg.2850 or g.1744.peg.1802 or g.1744.peg.2707.
- Acetyl-CoA + ATP + Bicarbonate => ADP + proton + Malonyl-CoA + hydrogenphosphate in the cytoplasm. Acetyl-CoA carboxylase (EC 6.4.1.2), encoded by 480119.5.peg.839.
- acyl carrier protein + Malonyl-CoA <=> Coenzyme A + Malonyl-[acyl-carrier protein] in the cytoplasm. Malonyl-CoA-ACP transacylase (EC 2.3.1.85, 2.3.1.-, 2.3.1.0, 2.3.1.39, 2.3.1.86), encoded by 480119.5.peg.839.
- Water + Octanoyl-ACP (n-C8:0ACP) => acyl carrier protein + proton + octanoate (n-C8:0) in the cytoplasm. Fatty-acyl-ACP hydrolase (EC 3.1.2.21), encoded by g.1744.peg.3690.
- acyl carrier protein + Acetyl-CoA <=> Acetyl-ACP + Coenzyme A in the cytoplasm. Acetyl-CoA ACP transacylase (EC 2.3.1.38, 2.3.1.-, 2.3.1.179, 2.3.1.180, 2.3.1.41, 2.3.1.85, 2.3.1.86), encoded by g.1744.peg.444 and unknown gene.

Genes: g.1744.peg.2850, g.1744.peg.1802, g.1744.peg.2707, g.1744.peg.3389, g.1744.peg.1806, g.1744.peg.462, g.1744.peg.1495, g.1744.peg.1159, 480119.5.peg.839, g.1744.peg.444, g.1744.peg.3690

Subsystem: Fatty acid oxidation